Curated chemical-gene interactions, Comparative Toxicogenomics Database
Organism: organism not stated

The compound binds to protein:
- AHR (PMID 23085979)

Interactions in context:
- the compound binds to and results in increased activity of AHR protein (PMID 10190573)
- the compound promotes the reaction [AHR protein binds to ARNT protein] (PMID 15832810)
- CYP1A1 protein affects the metabolism of and results in increased activity of the compound (PMID 15521013, 15836631)
- [the compound co-treated with IL1B protein] results in increased expression of IL6 (PMID 23396138)
- 1-hydroxypyrene affects the reaction [Uridine Diphosphate Glucose affects the reaction [UGT3A2 protein affects the metabolism of the compound]] (PMID 32993298)
- 1-hydroxypyrene affects the reaction [Uridine Diphosphate Xylose affects the reaction [UGT3A2 protein affects the metabolism of the compound]] (PMID 32993298)
- UGT3A2 protein affects the metabolism of the compound (PMID 32993298)
- Uridine Diphosphate Glucose affects the reaction [UGT3A2 protein affects the metabolism of the compound] (PMID 32993298)
- Uridine Diphosphate Xylose affects the reaction [UGT3A2 protein affects the metabolism of the compound] (PMID 32993298)

Effects on cell and tissue processes:
- the compound affects ncRNA metabolic process (PMID 27864543)

Compound: Polycyclic Aromatic Hydrocarbons (MeSH D011084)
